MNXR193841: reaction in the MetaNetX namespace

Reaction: methylarsonate (MNXM2131) [side 1] = methylarsonate (MNXM2131) [side 2]
Mass and charge balanced. Transport between compartments.
Compounds:
- methylarsonate (MNXM2131; chebi:33409), CH4AsO3, charge -1, SMILES [H]O[As](=O)([O-])C([H])([H])[H]

The same reaction in each source database:
- MetaCyc RXN-22351: methylarsonic acid [outside] => methylarsonic acid [inside]
